isca1 (ZFIN:ZDB-GENE-050626-94)
GO-CAM causal activity model. Organism: Danio rerio.

Annotated activities:
- isca1 acts causally upstream of or within heme biosynthetic process [mutant phenotype: PMID 19656490]